MNXR179814: R_R05090_c

Reaction: 28 Albireodelphin (MNXM1368868) = 25 Gentiodelphin (MNXM1371969)
Not balanced or not checked.

The same reaction in each source database:
- ModelSEED rxn31467 (R_R05090_c): 28 Albireodelphin = 25 Gentiodelphin
